A pathway in Solanum lycopersicum.

Interactions (the order is not curated; it follows the arrows of the diagram):
1. pyridoxine-5'-phosphate leads to pyridoxal 5'-phosphate (catalysed by 1.4.3.5)
2. D-erythrose-4-phosphate leads to erythronate-4-phosphate (catalysed by 1.2.1.72)
3. erythronate-4-phosphate leads to 2-oxo-3-hydroxy-4-phosphobutanoate (catalysed by 1.1.1.290)
4. 2-oxo-3-hydroxy-4-phosphobutanoate leads to 4-(phosphonooxy)-threonine (catalysed by 2.6.1.52)
5. 4-(phosphonooxy)-threonine leads to (2S)-2-amino-3-oxo-4-phosphonooxybutanoate (catalysed by 1.1.1.262)
6. (2S)-2-amino-3-oxo-4-phosphonooxybutanoate leads to 3-amino-1-hydroxyacetone 1-phosphate
7. D-glyceraldehyde-3-phosphate leads to 1-deoxy-D-xylulose 5-phosphate (catalysed by 2.2.1.7)
8. pyridoxamine leads to pyridoxamine 5'-phosphate (catalysed by 2.7.1.35)
9. pyridoxamine 5'-phosphate leads to pyridoxal 5'-phosphate (catalysed by 1.4.3.5)
10. pyridoxine leads to pyridoxine-5'-phosphate (catalysed by 2.7.1.-)
11. pyridoxal leads to pyridoxal 5'-phosphate (catalysed by 2.7.1.35)

Metabolites: D-erythrose-4-phosphate (CHEBI:48153), erythronate-4-phosphate (CHEBI:49003), 2-oxo-3-hydroxy-4-phosphobutanoate (CHEBI:27951), 4-(phosphonooxy)-threonine (CHEBI:18336), (2S)-2-amino-3-oxo-4-phosphonooxybutanoate (PubChem-compound 441260), 3-amino-1-hydroxyacetone 1-phosphate (CHEBI:1449), D-glyceraldehyde-3-phosphate (CHEBI:17138), 1-deoxy-D-xylulose 5-phosphate (CHEBI:16493), pyridoxine-5'-phosphate (CHEBI:28803), pyridoxal 5'-phosphate (CHEBI:18405), pyridoxal (CHEBI:17310), pyridoxine (CHEBI:16709), pyridoxamine (CHEBI:16410), pyridoxamine 5'-phosphate (CHEBI:18335)

Pathway name: Superpathway of pyridoxal 5'-phosphate biosynthesis and salvage
Solanum lycopersicum pathway, WikiPathways WP2631
Classified as: classic metabolic pathway

Pyridoxal 5'-phosphate (PLP) is the biochemically active form of pyridoxine 5'-phosphate (PNP)or vitamin B6. PLP is an essential cofactor of numerous metabolic enzymes, predominantly in amino acid metabolism

Synonyms: vitamin B6 biosynthesis and salvage  /  This superpathway shows the various ways that E. coli can obtain pyridoxal 5'-phosphate, a coenzyme for many enzymes that participate in amino acid and glycogen metabolism.

This pathway has been manually created based on Lycocyc content: Lyco: PWY0-845

Literature for components:
- D-erythrose-4-phosphate: PMID 33184
- D-glyceraldehyde-3-phosphate: PMID 18645197, 340460, 7061379, 8508805
- 1-deoxy-D-xylulose 5-phosphate: PMID 10694574
- pyridoxine-5'-phosphate: PMID 4917899, 7860596
- pyridoxal 5'-phosphate: PMID 9614710, 4146914, 2007406, 10672018, 11701851, 4360716, 21741429, 2162151, 1915361, 6817791, 7748903, 4990470, 2510713, 5130998, 6438059, 4917899, 7751290, 7860596
- pyridoxal: PMID 6289642, 4917899
- pyridoxine: PMID 2540841
- pyridoxamine: PMID 4917899
- pyridoxamine 5'-phosphate: PMID 5642597, 4917899
References:
- Sivaraman J et al. (2003) Crystal structure of Escherichia coli PdxA, an enzyme involved in the pyridoxal phosphate biosynthesis pathway. J Biol Chem. PMID 12896974
- Yamada RH et al. (1977) Uptake and utilization of vitamin B6 and its phosphate esters by Escherichia coli. J Nutr Sci Vitaminol (Tokyo). PMID 323431
- Yang Y et al. (1996) Identification of the pdxK gene that encodes pyridoxine (vitamin B6) kinase in Escherichia coli K-12. FEMS Microbiol Lett. PMID 8764513
- Yang Y et al. (1998) Identification and function of the pdxY gene, which encodes a novel pyridoxal kinase involved in the salvage pathway of pyridoxal 5'-phosphate biosynthesis in Escherichia coli K-12. J Bacteriol. PMID 9537380
- Yang Y et al. (1998) Involvement of the gapA- and epd (gapB)-encoded dehydrogenases in pyridoxal 5'-phosphate coenzyme biosynthesis in Escherichia coli K-12. J Bacteriol. PMID 9696782
- Crow VL et al. (1979) Separation and properties of NAD+- and NADP+-dependent glyceraldehyde-3-phosphate dehydrogenases from Streptococcus mutans. J Biol Chem. PMID 33184
- Jankowski MD et al. (2008) Group contribution method for thermodynamic analysis of complex metabolic networks. Biophys J. PMID 18645197
- Schryvers A et al. (1978) Chemical and functional properties of the native and reconstituted forms of the membrane-bound, aerobic glycerol-3-phosphate dehydrogenase of Escherichia coli. J Biol Chem. PMID 340460
- Takahashi S et al. (1982) Purification of pyruvate formate-lyase from Streptococcus mutans and its regulatory properties. J Bacteriol. PMID 7061379
- Tomschy A et al. (1993) Functional expression of D-glyceraldehyde-3-phosphate dehydrogenase from the hyperthermophilic eubacterium Thermotoga maritima in Escherichia coli. Authenticity and kinetic properties of the recombinant enzyme. Eur J Biochem. PMID 8508805
- Herz S et al. (2000) Biosynthesis of terpenoids: YgbB protein converts 4-diphosphocytidyl-2C-methyl-D-erythritol 2-phosphate to 2C-methyl-D-erythritol 2,4-cyclodiphosphate. Proc Natl Acad Sci U S A. PMID 10694574
- White RS et al. (1970) Purification and properties of vitamin B6 kinase from Escherichia coli B. Biochemistry. PMID 4917899
- Zhao G et al. (1995) Kinetic limitation and cellular amount of pyridoxine (pyridoxamine) 5'-phosphate oxidase of Escherichia coli K-12. J Bacteriol. PMID 7860596
- Aisaka K et al. (1998) Purification and characterization of trehalose phosphorylase from Catellatospora ferruginea. Biosci Biotechnol Biochem. PMID 9614710
- Blumenthal KM et al. (1973) Nicotinamide adenine dinucleotide phosphate-specific glutamate dehydrogenase of Neurospora. I. Isolation, subunits, amino acid composition, sulfhydryl groups, and identification of a lysine residue reactive with pyridoxal phosphate and N-ethylmaleimide. J Biol Chem. PMID 4146914
- Braun M et al. (1991) 12 alpha-hydroxysteroid dehydrogenase from Clostridium group P, strain C 48-50. Production, purification and characterization. Eur J Biochem. PMID 2007406
- Breton J et al. (2000) Functional characterization and mechanism of action of recombinant human kynurenine 3-hydroxylase. Eur J Biochem. PMID 10672018
- Daub ME et al. (2000) THE PHOTOACTIVATED CERCOSPORA TOXIN CERCOSPORIN: Contributions to Plant Disease and Fundamental Biology. Annu Rev Phytopathol. PMID 11701851
- Emes AV et al. (1973) The degradation of L-histidine in the rat. The formation of imidazolylpyruvate, imidazolyl-lactate and imidazolylpropionate. Biochem J. PMID 4360716
- Figueroa CM et al. (2011) Understanding the allosteric trigger for the fructose-1,6-bisphosphate regulation of the ADP-glucose pyrophosphorylase from Escherichia coli. Biochimie. PMID 21741429
- Gardiol A et al. (1990) Escherichia coli E-39 ADPglucose synthetase has different activation kinetics from the wild-type allosteric enzyme. Arch Biochem Biophys. PMID 2162151
- Golinelli-Pimpaneau B et al. (1991) Possible involvement of Lys603 from Escherichia coli glucosamine-6-phosphate synthase in the binding of its substrate fructose 6-phosphate. Eur J Biochem. PMID 1915361
- Haghighi B et al. (1982) Glucose-6-phosphate dehydrogenase from Leuconostoc mesenteroides. Isolation and sequence of a peptide containing an essential lysine. Biochemistry. PMID 6817791
- John RA (1995) Pyridoxal phosphate-dependent enzymes. Biochim Biophys Acta. PMID 7748903
- Kaminskas E et al. (1970) Urocanase and N-formimino-L-glutamate formiminohydrolase of Bacillus subtilis, two enzymes of the histidine degradation pathway. J Biol Chem. PMID 4990470
- Miller AD et al. (1989) Evidence that pyridoxal phosphate modification of lysine residues (Lys-55 and Lys-59) causes inactivation of hydroxymethylbilane synthase (porphobilinogen deaminase). Biochem J. PMID 2510713
- Van Heyningen S et al. (1971) Inhibition of delta-aminolaevulate dehydratase by pyridoxal derivatives and by cyanide. Biochem J. PMID 5130998
- van der Meijden P et al. (1984) Purification and properties of methanol:5-hydroxybenzimidazolylcobamide methyltransferase from Methanosarcina barkeri. J Bacteriol. PMID 6438059
- Zhao G et al. (1995) Biochemical characterization of gapB-encoded erythrose 4-phosphate dehydrogenase of Escherichia coli K-12 and its possible role in pyridoxal 5'-phosphate biosynthesis. J Bacteriol. PMID 7751290
- Furukawa Y et al. (1981) Inactivation of microbial pyridoxal kinase by pyridoxal. Acta Vitaminol Enzymol. PMID 6289642
- Mizote T et al. (1989) Purification and properties of hydroxymethylpyrimidine kinase from Escherichia coli. Biochim Biophys Acta. PMID 2540841
- Uyeda K et al. (1968) Enzymes of the clostridial purine fermentation. Serine hydroxymethyltransferase. Arch Biochem Biophys. PMID 5642597